Olfr920 (MGI:MGI:3030754)
GO-CAM causal activity model. Organism: Mus musculus.

Annotated activities:
- Or8b53 acts causally upstream of or within sensory perception of smell [PMID 14611657]
- Or8b53 acts causally upstream of or within G protein-coupled receptor signaling pathway [PMID 14611657]
- Or8b53 has olfactory receptor activity [PMID 14611657]
Other statements:
- Or8b53 (located in membrane) [PMID 14611657]